Pathway figure: Metabolic reprogramming in cancer
Paper: Plasticity and Tumor Microenvironment in Pancreatic Cancer: Genetic, Metabolic, and Immune Perspectives. Ari Hashimoto, et al. Cancers (Basel). 2024 Dec;16(23). PMC11640101, F1
Candidate Homo sapiens genes, from OCR of the figure and alias matching: HK1, HK2, LDHA, HMGCR, MVP, FASN, ACLY

Caption: Metabolic reprogramming in cancer. The dense fibrotic barrier characteristic of PDAC limits the supply of oxygen and nutrients from the bloodstream. However, PDAC cells adapt to this harsh environment by not only securing the energy needed for survival, but by also acquiring the ability to invade and metastasize. Key mechanisms include the reprogramming of glucose, glutamine, and the lipid metabolism driven by oncogenic KRAS, as well as nutrient recycling through autophagy and macropinocytosis. Oncogenic KRAS mutations in PDAC cells upregulate GLUT1, HK1, HK2, and LDHA, leading to increased glucose consumption. When glycolysis is upregulated in tumor cells, lactate production increases, leading to the formation of an acidic TME. This promotes mesenchymal traits and supports an immunosuppressive TME. In the hypoxic TME, HIF-1α activates GLUT1, enhancing glucose uptake, and upregulates LDHA and MCT4, promoting a shift from oxidative phosphorylation (OXPHOS) to glycolysis. This shift enables ATP production to be maintained under hypoxic conditions, whereas MCT4 facilitates the export of lactate, supporting the metabolic reprogramming. Glutamine is essential for ATP synthesis through the TCA cycle and OXPHOS, playing a crucial role in tumor growth. The glutaminase inhibitor BPTES substantially inhibits the proliferation of PDAC. The MVP is an essential lipid metabolic pathway required for cholesterol biosynthesis and the prenylation of proteins. HMGCR inhibitors, which inhibit the rate-limiting step of the MVP, such as statins, are used to lower cholesterol levels and are also being investigated as anticancer agents. The upregulation of autophagy is a characteristic of PDAC, and the autophagy inhibitor chloroquine suppresses tumor proliferation. Macropinocytosis actively produces free amino acids that support tumor metabolism and occurs in PDAC cells with KRAS mutations. IDO, which converts tryptophan to kynurenine, is often overexpressed in PDAC. The depletion of tryptophan and the production of kynurenine in the TME create an immunosuppressive environment that weakens antitumor T-cell responses. ATP has immunostimulatory effects; however, it is converted to AMP by the ectonucleotide triphosphate diphosphohydrolase CD39, and then AMP is converted to adenosine by CD73. CD73 plays a crucial role in regulating the immunosuppressive microenvironment in PDAC and may promote tumor progression. HK1/2, hexokinase1/2; LDHA, lactate dehydrogenase A; GLUT, glucose transporter; MCT, monocarboxylate transporter; CA, carbonic anhydrase; HMGCR, HMG-CoA reductase, MVA, mevalonic acid; MVP, mevalonate pathway; α-KG, α-ketoglutarate; FASN, fatty acid synthase; ACLY, ATP-citrate lyase; NK, natural killer; M2, M2 macrophage
